ODAD3
Organism: Homo sapiens
Identifier: A5D8V7
Protein name: Outer dynein arm-docking complex subunit 3

Regulation collected from pathway and interaction resources:
1. Binding partners, no direction known: TFIP11 [HuRI, IntAct; PMID 25416956, 32296183]

Intercellular roles and location: ecm, intracellular